Complex: ATP1A4-ATP1B1 complex
Species: Homo sapiens
Database: CORUM
Description: alpha4beta1 (ATP1A3-ATP1B1 complex) and alpha4beta3 (ATP1A3-ATP1B3 complex) isozymes exhibit half activation constants for Na+ that are significantly lower than that of the alpha1beta1 (ATP1A1-ATP1B1 complex) enzyme.
Functions: spermatogenesis; flagellated sperm motility; sodium ion transmembrane transport
Cell line: Sperm
Purification: coimmunoprecipitation
Reference: PMID 16861705

Subunits (2):
- ATP1A4 (ATPase Na+/K+ transporting subunit alpha 4): Sodium/potassium-transporting ATPase subunit alpha-4
- ATP1B1 (ATPase Na+/K+ transporting subunit beta 1): Sodium/potassium-transporting ATPase subunit beta-1
